FADH2 + H2O2 = FAD + 2 H2O + H(+)
Rhea reaction RHEA:58596

Participants:
- FADH2 [FADH2(2−)]: CHEBI:58307; formula C27H33N9O15P2, charge -2; SMILES Cc1cc2c(cc1C)N(C[C@H](O)[C@H](O)[C@H](O)COP(=O)([O-])OP(=O)([O-])OC[C@H]1O[C@@H](n3cnc4c(N)ncnc43)[C@H](O)[C@@H]1O)c1[nH]c(=O)[nH]c(=O)c1N2
- H2O2 [hydrogen peroxide]: CHEBI:16240; formula H2O2, charge 0; SMILES OO
- FAD [FAD(3−)]: CHEBI:57692; formula C27H30N9O15P2, charge -3; SMILES Cc1cc2nc3c(=O)[n-]c(=O)nc-3n(C[C@H](O)[C@H](O)[C@H](O)COP(=O)([O-])OP(=O)([O-])OC[C@H]3O[C@@H](n4cnc5c(N)ncnc54)[C@H](O)[C@@H]3O)c2cc1C
- H(+) [hydron]: CHEBI:15378; formula H, charge 1; SMILES [H+]
- 2 x H2O [water]: CHEBI:15377; formula H2O, charge 0; SMILES O
Reaction SMILES (left to right): CC1=CC2=C(C=C1C)N(C[C@H](O)[C@H](O)[C@H](O)COP(=O)([O-])OP(=O)([O-])OC[C@H]1O[C@@H](N3C=NC4=C3N=CN=C4N)[C@H](O)[C@@H]1O)C1=C(N2)C(=O)NC(=O)N1.[H]OO[H]>>CC1=CC2=C(C=C1C)N(C[C@H](O)[C@H](O)[C@H](O)COP(=O)([O-])OP(=O)([O-])OC[C@H]1O[C@@H](N3C=NC4=C3N=CN=C4N)[C@H](O)[C@@H]1O)C1=NC(=O)[N-]C(=O)C1=N2.[H]O[H].[H]O[H].[H+]
Status: approved, chemically balanced.
Comment: This reaction can occur spontaneously.

Literature: PMID:10960086
